MNXR175183: xenobiotic-transporting ATPase

Reaction: indolmycin [side 1] + H(+) [side 2] + ADP [side 2] + phosphate [side 2] = indolmycin [side 2] + ATP [side 2] + H2O [side 2]
Mass and charge balanced. Transport between compartments.
EC numbers: 3.6.3.44 (Transferred entry: 7.6.2.2)

The same reaction in each source database:
- ModelSEED rxn18881 (xenobiotic-transporting ATPase; 3.6.3.44-RXN.ce.metaexp.CPD0-920_CPD0-920; ATP phosphohydrolase (steroid-exporting); ATP phosphohydrolase (xenobiotic-exporting); MDR protein; P-glycoprotein; PDR protein; multidrug-resistance protein; pleiotropic-drug-resistance protein; steroid-transporting ATPase): H2O [inside] + ATP [inside] + PA155A [inside] = ADP [inside] + Phosphate [inside] + H+ [inside] + PA155A [outside]
